MNXR158928: MNXR75761

Reaction: 3,4-Dihydroxy-9,10-secoandrosta-1,3,5(10)-triene-9,17-dione + FMN + H2O = Secophenol + FMNH2 + O2
Not balanced or not checked.
Compounds:
- 3,4-Dihydroxy-9,10-secoandrosta-1,3,5(10)-triene-9,17-dione (MNXM1091742; biggM:34dhsa)
- FMN (MNXM1364147; chebi:17621), C17H21N4O9P, charge 0, SMILES CC1=C(C)C=C2C(=C1)N=C1C(=O)NC(=O)N=C1N2C[C@H](O)[C@H](O)[C@H](O)COP(=O)(O)O
- H2O (WATER; mnx:WATER), H2O, charge 0, SMILES [H]O[H]
- Secophenol (MNXM1091836; biggM:3hsa)
- FMNH2 (MNXM1107623; chebi:57618), C17H21N4O9P, charge -2, SMILES CC1=C(C)C=C2C(=C1)NC1=C(NC(=O)NC1=O)N2C[C@H](O)[C@H](O)[C@H](O)COP(=O)([O-])[O-]
- O2 (MNXM735438; chebi:15379), O2, charge 0, SMILES O=O

The same reaction in each source database:
- BiGG HSA (MNXR75761): FMN C17H19N4O9P + H2O H2O + 3,4-Dihydroxy-9,10-secoandrosta-1,3,5(10)-triene-9,17-dione = Reduced FMN + O2 O2 + Secophenol
